Compound: 9,10-Phenanthroquinone
KEGG compound C03243
Also called: 9,10-Phenanthrenedione; Phenanthraquinone; Phenanthrenequinone

[Properties]
Formula: C14H8O2
Exact mass: 208.0524
Mol weight: 208.21

[Cross-references]
CAS: 84-11-7
PubChem: 6113
ChEBI: 37454
J-GLOBAL: J3.878D
